thioperamide
Phodopus sungorus, Comparative Toxicogenomics Database, MeSH C052075

Thioperamide binds to protein:
- HRH3 (PMID 19339875)
